Paper: Aromatic amino acid decarboxylase is involved in volatile phenylacetaldehyde production in loquat (Eriobotrya japonica) flowers. Takao Koeduka, et al. Plant Biotechnol (Tokyo). 2017;34(4):193-198. PMC6543696, F1
Pathway figure: Aromatic amino acid decarboxylase is involved in volatile phenylacetaldehyde production in loquat (Eriobotrya japonica) flowers
